Automatic matches of the figure's words to Homo sapiens gene names (unchecked): SCPEP1, HENMT1, NBPF10

Caption: Proposed model of HSVd cell cycle and interactions with host factors. HSVd genomic RNA enters the cell through the plasmodesmata and it is trafficked to the nucleus, probably assisted by unidentified host factors. In the nucleus, HSVd subverts the activity of histone deacetylase 6 (HDA6) and causes epigenetic alterations. The subversion of HDA6 may favour a spurious recognition of the genomic HSVd RNA by the DNA‐dependent‐RNA polymerase II (Pol II). HSVd replication follows an asymmetric rolling circle in which Pol II transcribes HSVd RNAs. Oligomeric RNAs are cleaved by a host enzyme with RNase III activity and the resultant monomers are circularized by DNA ligase I, probably in the nucleolus, in which it is assumed that mature HSVd molecules accumulate. Other HSVd replication intermediates are recognized as aberrant transcripts and enter the trans‐acting small interfering RNA (tasiRNA) biogenesis pathway. Therefore, these RNAs are trafficked to the cytoplasm, transcribed by RDR6, and processed by DCL4 into viroid‐derived small RNAs (vd‐sRNAs) that are loaded into different AGO proteins. Vd‐sRNAs of 21–22 nucleotides are loaded in AGO 1‐3 in the RISC complex and direct the inhibition of host mRNA transcripts in the cytoplasm. Moreover, vd‐sRNAs of 24 nucleotides are primarily responsible for RNA‐directed DNA methylation (RdDM) in the nucleus. Thus, HSVd‐sRNAs cause transcriptional (nucleus) and posttranscriptional (cytoplasm) alterations that might account for the viroid‐induced symptoms. Mature HSVd genomic RNAs are exported to the phloem by forming a ribonucleoprotein complex with the phloem protein 2 (PP2). Additionally, the systemic movement of HSVd‐sRNA may also be possible due to the interaction with PP2
Paper: Hop stunt viroid: A polyphagous pathogenic RNA that has shed light on viroid–host interactions. Joan Marquez‐Molins, et al. Mol Plant Pathol. 2021 Feb;22(2):153-162. PMC7814962, F2
Pathway figure: Proposed model of HSVd cell cycle and interactions with host factors
